ibipinabant
Type: synthetic organic

Targets:
1. CB1 receptor [CNR1] (antagonist, selective; pKi 8.1; human; PMID 14736243)
2. CB2 receptor [CNR2] (antagonist; pKi 5.1; human; PMID 14736243)